DGCR8: innate immunity interactions
Curated in InnateDB. Organism: Homo sapiens.

Complex of 7 interactors (physical association). confocal microscopy, epithelial cell, carcinoma cell line, PMID 24120475; coimmunoprecipitation, epithelial cell, carcinoma cell, PMID 24120475
TNFRSF10B interacts with DGCR8 (physical association). coimmunoprecipitation, epithelial cell, carcinoma cell line, PMID 24120475